Astragalus Polysaccharides Alleviate Type 2 Diabetic Rats by Reversing the Expressions of Sweet Taste Receptors and Genes Related to Glycolipid Metabolism in Liver
Astragalus Polysaccharides Alleviate Type 2 Diabetic Rats by Reversing the Expressions of Sweet Taste Receptors and Genes Related to Glycolipid Metabolism in Liver. Meng-Juan Luo, et al. Front Pharmacol. 2022;13:916603. PMC9428788, F5

Regulatory role of APS on expressions of signaling molecules in STRs pathway and genes of glucose and lipid metabolism in the liver of T2DM rats. ↑: indicated that APS up-regulated gene expressions and biological process of T2DM rats, ×: indicated that no significant influence of APS on biological process of T2DM rats.

Possible Mus musculus genes, matched automatically to the figure's text: Trpm5, pc, pk
